One subsystem of iCHOv1, a genome-scale metabolic model of Cricetulus griseus: 1433 reactions and 225 genes (part 7 of 9).

856. Amino Acid-Polyamine-Organocation (APC) TCDB:2.A.3.8.1
   L-Serine [extracellular space] + L-Tryptophan [cytosol] ⇌ L-Serine [cytosol] + L-Tryptophan [extracellular space]
   MetaNetX MNXR105540

857. Amino Acid-Polyamine-Organocation (APC) TCDB:2.A.3.8.1
   L-Serine [extracellular space] + L-Tyrosine [cytosol] ⇌ L-Serine [cytosol] + L-Tyrosine [extracellular space]
   MetaNetX MNXR105542

858. Amino Acid-Polyamine-Organocation (APC) TCDB:2.A.3.8.1
   L-Serine [extracellular space] + L-Valine [cytosol] ⇌ L-Serine [cytosol] + L-Valine [extracellular space]
   MetaNetX MNXR105547

859. Amino Acid-Polyamine-Organocation (APC) TCDB:2.A.3.8.1
   L-Serine [extracellular space] + L-Threonine [cytosol] ⇌ L-Serine [cytosol] + L-Threonine [extracellular space]
   MetaNetX MNXR105548

860. Y+LAT2 Utilized transport
   Sodium [extracellular space] + L-Serine [cytosol] + L-Tryptophan [extracellular space] → Sodium [cytosol] + L-Serine [extracellular space] + L-Tryptophan [cytosol]
   Genes: Slc7a6 and Slc3a2
   MetaNetX MNXR105677

861. Y+LAT2 Utilized transport
   Sodium [extracellular space] + L-Serine [extracellular space] + L-Tryptophan [cytosol] → Sodium [cytosol] + L-Serine [cytosol] + L-Tryptophan [extracellular space]
   Genes: Slc7a6 and Slc3a2
   MetaNetX MNXR105651

862. Y+LAT2 Utilized transport
   Sodium [extracellular space] + L-Serine [cytosol] + L-Tyrosine [extracellular space] → Sodium [cytosol] + L-Serine [extracellular space] + L-Tyrosine [cytosol]
   Genes: Slc7a6 and Slc3a2
   MetaNetX MNXR105707

863. Y+LAT2 Utilized transport
   Sodium [extracellular space] + L-Serine [extracellular space] + L-Tyrosine [cytosol] → Sodium [cytosol] + L-Serine [cytosol] + L-Tyrosine [extracellular space]
   Genes: Slc7a6 and Slc3a2
   MetaNetX MNXR105653

864. Y+LAT2 Utilized transport
   Sodium [extracellular space] + L-Phenylalanine [extracellular space] + L-Serine [cytosol] → Sodium [cytosol] + L-Phenylalanine [cytosol] + L-Serine [extracellular space]
   Genes: Slc7a6 and Slc3a2
   MetaNetX MNXR105692

865. Y+LAT2 Utilized transport
   Sodium [extracellular space] + L-Phenylalanine [cytosol] + L-Tryptophan [extracellular space] → Sodium [cytosol] + L-Phenylalanine [extracellular space] + L-Tryptophan [cytosol]
   Genes: Slc7a6 and Slc3a2
   MetaNetX MNXR105679

866. Y+LAT2 Utilized transport
   Sodium [extracellular space] + L-Phenylalanine [extracellular space] + L-Tryptophan [cytosol] → Sodium [cytosol] + L-Phenylalanine [cytosol] + L-Tryptophan [extracellular space]
   Genes: Slc7a6 and Slc3a2
   MetaNetX MNXR105694

867. Y+LAT2 Utilized transport
   Sodium [extracellular space] + L-Phenylalanine [cytosol] + L-Tyrosine [extracellular space] → Sodium [cytosol] + L-Phenylalanine [extracellular space] + L-Tyrosine [cytosol]
   Genes: Slc7a6 and Slc3a2
   MetaNetX MNXR105710

868. Y+LAT2 Utilized transport
   Sodium [extracellular space] + L-Phenylalanine [extracellular space] + L-Tyrosine [cytosol] → Sodium [cytosol] + L-Phenylalanine [cytosol] + L-Tyrosine [extracellular space]
   Genes: Slc7a6 and Slc3a2
   MetaNetX MNXR105695

869. Y+LAT2 Utilized transport
   Sodium [extracellular space] + L-Phenylalanine [cytosol] + L-Valine [extracellular space] → Sodium [cytosol] + L-Phenylalanine [extracellular space] + L-Valine [cytosol]
   Genes: Slc7a6 and Slc3a2
   MetaNetX MNXR105775

870. Y+LAT2 Utilized transport
   Sodium [extracellular space] + L-Phenylalanine [extracellular space] + L-Proline [cytosol] → Sodium [cytosol] + L-Phenylalanine [cytosol] + L-Proline [extracellular space]
   Genes: Slc7a6 and Slc3a2
   MetaNetX MNXR105698

871. Y+LAT2 Utilized transport
   Sodium [extracellular space] + L-Phenylalanine [cytosol] + L-Proline [extracellular space] → Sodium [cytosol] + L-Phenylalanine [extracellular space] + L-Proline [cytosol]
   Genes: Slc7a6 and Slc3a2
   MetaNetX MNXR105750

872. Y+LAT2 Utilized transport
   Sodium [extracellular space] + L-Phenylalanine [extracellular space] + L-Valine [cytosol] → Sodium [cytosol] + L-Phenylalanine [cytosol] + L-Valine [extracellular space]
   Genes: Slc7a6 and Slc3a2
   MetaNetX MNXR105700

873. Y+LAT2 Utilized transport
   Sodium [extracellular space] + L-Phenylalanine [cytosol] + L-Threonine [extracellular space] → Sodium [cytosol] + L-Phenylalanine [extracellular space] + L-Threonine [cytosol]
   Genes: Slc7a6 and Slc3a2
   MetaNetX MNXR105787

874. Y+LAT2 Utilized transport
   Sodium [extracellular space] + Ornithine [cytosol] + L-Phenylalanine [extracellular space] → Sodium [cytosol] + Ornithine [extracellular space] + L-Phenylalanine [cytosol]
   Genes: Slc7a6 and Slc3a2
   MetaNetX MNXR105855

875. Ornithine transport via diffusion
   Ornithine [extracellular space] ⇌ Ornithine [cytosol]
   Genes: Slc7a1 or Slc7a2 or Slc7a3
   MetaNetX MNXR102223

876. Y+LAT2 Utilized transport
   Sodium [extracellular space] + Ornithine [cytosol] + L-Serine [extracellular space] → Sodium [cytosol] + Ornithine [extracellular space] + L-Serine [cytosol]
   Genes: Slc7a6 and Slc3a2
   MetaNetX MNXR105840

877. Amino Acid-Polyamine-Organocation (APC) TCDB:2.A.3.8.15
   Ornithine [extracellular space] + L-Serine [cytosol] → Ornithine [cytosol] + L-Serine [extracellular space]
   Genes: Slc7a6 and Slc3a2
   MetaNetX MNXR105937

878. Y+LAT2 Utilized transport
   L-Leucine [extracellular space] + Sodium [extracellular space] + Ornithine [cytosol] → L-Leucine [cytosol] + Sodium [cytosol] + Ornithine [extracellular space]
   Genes: Slc7a6 and Slc3a2
   MetaNetX MNXR105870

879. Amino Acid-Polyamine-Organocation (APC) TCDB:2.A.3.8.15
   L-Methionine [cytosol] + Ornithine [extracellular space] → L-Methionine [extracellular space] + Ornithine [cytosol]
   Genes: Slc7a6 and Slc3a2
   MetaNetX MNXR105938

880. Y+LAT2 Utilized transport
   L-Methionine [extracellular space] + Sodium [extracellular space] + Ornithine [cytosol] → L-Methionine [cytosol] + Sodium [cytosol] + Ornithine [extracellular space]
   Genes: Slc7a6 and Slc3a2
   MetaNetX MNXR105845

881. Amino Acid-Polyamine-Organocation (APC) TCDB:2.A.3.8.15
   Ornithine [extracellular space] + L-Tryptophan [cytosol] → Ornithine [cytosol] + L-Tryptophan [extracellular space]
   Genes: Slc7a6 and Slc3a2
   MetaNetX MNXR105939

882. Y+LAT2 Utilized transport
   Sodium [extracellular space] + Ornithine [cytosol] + L-Proline [extracellular space] → Sodium [cytosol] + Ornithine [extracellular space] + L-Proline [cytosol]
   Genes: Slc7a6 and Slc3a2
   MetaNetX MNXR105875

883. Amino Acid-Polyamine-Organocation (APC) TCDB:2.A.3.8.15
   Ornithine [extracellular space] + L-Phenylalanine [cytosol] → Ornithine [cytosol] + L-Phenylalanine [extracellular space]
   Genes: Slc7a6 and Slc3a2
   MetaNetX MNXR105940

884. Y+LAT2 Utilized transport
   Sodium [extracellular space] + Ornithine [cytosol] + L-Tryptophan [extracellular space] → Sodium [cytosol] + Ornithine [extracellular space] + L-Tryptophan [cytosol]
   Genes: Slc7a6 and Slc3a2
   MetaNetX MNXR105850

885. Amino Acid-Polyamine-Organocation (APC) TCDB:2.A.3.8.15
   Ornithine [extracellular space] + L-Tyrosine [cytosol] → Ornithine [cytosol] + L-Tyrosine [extracellular space]
   Genes: Slc7a6 and Slc3a2
   MetaNetX MNXR105941

886. Y+LAT2 Utilized transport
   Sodium [extracellular space] + Ornithine [cytosol] + L-Tyrosine [extracellular space] → Sodium [cytosol] + Ornithine [extracellular space] + L-Tyrosine [cytosol]
   Genes: Slc7a6 and Slc3a2
   MetaNetX MNXR105860

887. Amino Acid-Polyamine-Organocation (APC) TCDB:2.A.3.8.15
   Ornithine [extracellular space] + L-Proline [cytosol] → Ornithine [cytosol] + L-Proline [extracellular space]
   Genes: Slc7a6 and Slc3a2
   MetaNetX MNXR105943

888. Y+LAT2 Utilized transport
   Sodium [extracellular space] + Ornithine [cytosol] + L-Valine [extracellular space] → Sodium [cytosol] + Ornithine [extracellular space] + L-Valine [cytosol]
   Genes: Slc7a6 and Slc3a2
   MetaNetX MNXR105885

889. Amino Acid-Polyamine-Organocation (APC) TCDB:2.A.3.8.15
   Ornithine [extracellular space] + L-Valine [cytosol] → Ornithine [cytosol] + L-Valine [extracellular space]
   Genes: Slc7a6 and Slc3a2
   MetaNetX MNXR105945

890. Y+LAT2 Utilized transport
   L-Cysteine [extracellular space] + Sodium [extracellular space] + Ornithine [cytosol] → L-Cysteine [cytosol] + Sodium [cytosol] + Ornithine [extracellular space]
   Genes: Slc7a6 and Slc3a2
   MetaNetX MNXR105865

891. Amino Acid-Polyamine-Organocation (APC) TCDB:2.A.3.8.15
   Ornithine [extracellular space] + L-Threonine [cytosol] → Ornithine [cytosol] + L-Threonine [extracellular space]
   Genes: Slc7a6 and Slc3a2
   MetaNetX MNXR105946

892. Y+LAT2 Utilized transport
   Sodium [extracellular space] + Ornithine [cytosol] + L-Threonine [extracellular space] → Sodium [cytosol] + Ornithine [extracellular space] + L-Threonine [cytosol]
   Genes: Slc7a6 and Slc3a2
   MetaNetX MNXR105890

893. Amino Acid-Polyamine-Organocation (APC) TCDB:2.A.3.8.1
   L-Proline [extracellular space] + L-Threonine [cytosol] ⇌ L-Proline [cytosol] + L-Threonine [extracellular space]
   Genes: Slc7a5 and Slc3a2
   MetaNetX MNXR105594

894. Amino Acid-Polyamine-Organocation (APC) TCDB:2.A.3.8.1
   L-Proline [cytosol] + L-Tryptophan [extracellular space] ⇌ L-Proline [extracellular space] + L-Tryptophan [cytosol]
   MetaNetX MNXR105565

895. Amino Acid-Polyamine-Organocation (APC) TCDB:2.A.3.8.1
   L-Proline [cytosol] + L-Tyrosine [extracellular space] ⇌ L-Proline [extracellular space] + L-Tyrosine [cytosol]
   MetaNetX MNXR105575

896. Y+LAT2 Utilized transport
   Sodium [extracellular space] + L-Proline [extracellular space] + L-Threonine [cytosol] → Sodium [cytosol] + L-Proline [cytosol] + L-Threonine [extracellular space]
   Genes: Slc7a6 and Slc3a2
   MetaNetX MNXR105756

897. Y+LAT2 Utilized transport
   Sodium [extracellular space] + L-Proline [cytosol] + L-Serine [extracellular space] → Sodium [cytosol] + L-Proline [extracellular space] + L-Serine [cytosol]
   Genes: Slc7a6 and Slc3a2
   MetaNetX MNXR105655

898. Y+LAT2 Utilized transport
   Sodium [extracellular space] + L-Proline [extracellular space] + L-Serine [cytosol] → Sodium [cytosol] + L-Proline [cytosol] + L-Serine [extracellular space]
   Genes: Slc7a6 and Slc3a2
   MetaNetX MNXR105747

899. Y+LAT2 Utilized transport
   Sodium [extracellular space] + L-Proline [cytosol] + L-Tryptophan [extracellular space] → Sodium [cytosol] + L-Proline [extracellular space] + L-Tryptophan [cytosol]
   Genes: Slc7a6 and Slc3a2
   MetaNetX MNXR105683

900. Y+LAT2 Utilized transport
   Sodium [extracellular space] + L-Proline [extracellular space] + L-Tryptophan [cytosol] → Sodium [cytosol] + L-Proline [cytosol] + L-Tryptophan [extracellular space]
   Genes: Slc7a6 and Slc3a2
   MetaNetX MNXR105749

901. Y+LAT2 Utilized transport
   Sodium [extracellular space] + L-Proline [cytosol] + L-Tyrosine [extracellular space] → Sodium [cytosol] + L-Proline [extracellular space] + L-Tyrosine [cytosol]
   Genes: Slc7a6 and Slc3a2
   MetaNetX MNXR105713

902. Y+LAT2 Utilized transport
   Sodium [extracellular space] + L-Proline [extracellular space] + L-Tyrosine [cytosol] → Sodium [cytosol] + L-Proline [cytosol] + L-Tyrosine [extracellular space]
   Genes: Slc7a6 and Slc3a2
   MetaNetX MNXR105751

903. Y+LAT2 Utilized transport
   Sodium [extracellular space] + L-Proline [cytosol] + L-Valine [extracellular space] → Sodium [cytosol] + L-Proline [extracellular space] + L-Valine [cytosol]
   Genes: Slc7a6 and Slc3a2
   MetaNetX MNXR105779

904. Y+LAT2 Utilized transport
   Sodium [extracellular space] + L-Proline [extracellular space] + L-Valine [cytosol] → Sodium [cytosol] + L-Proline [cytosol] + L-Valine [extracellular space]
   Genes: Slc7a6 and Slc3a2
   MetaNetX MNXR105755

905. Y+LAT2 Utilized transport
   Sodium [extracellular space] + L-Proline [cytosol] + L-Threonine [extracellular space] → Sodium [cytosol] + L-Proline [extracellular space] + L-Threonine [cytosol]
   Genes: Slc7a6 and Slc3a2
   MetaNetX MNXR105790

906. Amino Acid-Polyamine-Organocation (APC) TCDB:2.A.3.8.1
   L-Threonine [cytosol] + L-Tryptophan [extracellular space] ⇌ L-Threonine [extracellular space] + L-Tryptophan [cytosol]
   MetaNetX MNXR105568

907. L-threonine  via sodium symport
   Sodium [extracellular space] + L-Threonine [extracellular space] → Sodium [cytosol] + L-Threonine [cytosol]
   Genes: Slc38a1 or Slc38a2 or Slc38a4 or Slc6a14 or Slc6a15 or Slc6a17 or Slc6a18 or Slc6a19
   MetaNetX MNXR104842

908. Amino Acid-Polyamine-Organocation (APC) TCDB:2.A.3.8.1
   L-Threonine [cytosol] + L-Tyrosine [extracellular space] ⇌ L-Threonine [extracellular space] + L-Tyrosine [cytosol]
   MetaNetX MNXR105578

909. Amino Acid-Polyamine-Organocation (APC) TCDB:2.A.3.8.1
   L-Threonine [cytosol] + L-Valine [extracellular space] ⇌ L-Threonine [extracellular space] + L-Valine [cytosol]
   Genes: Slc7a5 and Slc3a2
   MetaNetX MNXR105601

910. Y+LAT2 Utilized transport
   Sodium [extracellular space] + L-Threonine [extracellular space] + L-Tryptophan [cytosol] → Sodium [cytosol] + L-Threonine [cytosol] + L-Tryptophan [extracellular space]
   Genes: Slc7a6 and Slc3a2
   MetaNetX MNXR105786

911. Y+LAT2 Utilized transport
   Sodium [extracellular space] + L-Threonine [cytosol] + L-Tryptophan [extracellular space] → Sodium [cytosol] + L-Threonine [extracellular space] + L-Tryptophan [cytosol]
   Genes: Slc7a6 and Slc3a2
   MetaNetX MNXR105686

912. Y+LAT2 Utilized transport
   Sodium [extracellular space] + L-Threonine [extracellular space] + L-Tyrosine [cytosol] → Sodium [cytosol] + L-Threonine [cytosol] + L-Tyrosine [extracellular space]
   Genes: Slc7a6 and Slc3a2
   MetaNetX MNXR105788

913. Y+LAT2 Utilized transport
   Sodium [extracellular space] + L-Threonine [cytosol] + L-Tyrosine [extracellular space] → Sodium [cytosol] + L-Threonine [extracellular space] + L-Tyrosine [cytosol]
   Genes: Slc7a6 and Slc3a2
   MetaNetX MNXR105716

914. Y+LAT2 Utilized transport
   Sodium [extracellular space] + L-Threonine [extracellular space] + L-Valine [cytosol] → Sodium [cytosol] + L-Threonine [cytosol] + L-Valine [extracellular space]
   Genes: Slc7a6 and Slc3a2
   MetaNetX MNXR105791

915. Y+LAT2 Utilized transport
   Sodium [extracellular space] + L-Threonine [cytosol] + L-Valine [extracellular space] → Sodium [cytosol] + L-Threonine [extracellular space] + L-Valine [cytosol]
   Genes: Slc7a6 and Slc3a2
   MetaNetX MNXR105781

916. Major Facilitator(MFS) TCDB:2.A.1.44.1
   L-Threonine [extracellular space] ⇌ L-Threonine [cytosol]
   Rhea 35022, 35020; MetaNetX MNXR104852

917. L-valine transport via diffusion (extracellular to cytosol)
   L-Valine [extracellular space] ⇌ L-Valine [cytosol]
   Genes: Slc43a1 or Slc43a2
   Rhea 29706, 29703; MetaNetX MNXR105190

918. Amino Acid-Polyamine-Organocation (APC) TCDB:2.A.3.8.1
   L-Tryptophan [extracellular space] + L-Valine [cytosol] ⇌ L-Tryptophan [cytosol] + L-Valine [extracellular space]
   MetaNetX MNXR105567

919. L-tryptophan transport
   L-Tryptophan [extracellular space] ⇌ L-Tryptophan [cytosol]
   Genes: Slc16a10
   MetaNetX MNXR104949

920. Amino Acid-Polyamine-Organocation (APC) TCDB:2.A.3.8.1
   L-Tryptophan [extracellular space] + L-Tyrosine [cytosol] ⇌ L-Tryptophan [cytosol] + L-Tyrosine [extracellular space]
   MetaNetX MNXR105562

921. Y+LAT2 Utilized transport
   Sodium [extracellular space] + L-Tryptophan [cytosol] + L-Tyrosine [extracellular space] → Sodium [cytosol] + L-Tryptophan [extracellular space] + L-Tyrosine [cytosol]
   Genes: Slc7a6 and Slc3a2
   MetaNetX MNXR105709

922. L-tryptophan transport in via sodium symport
   Sodium [extracellular space] + L-Tryptophan [extracellular space] → Sodium [cytosol] + L-Tryptophan [cytosol]
   Genes: Slc6a14 or Slc6a15 or Slc6a17 or Slc6a18 or Slc6a19
   MetaNetX MNXR104951

923. Y+LAT2 Utilized transport
   Sodium [extracellular space] + L-Tryptophan [cytosol] + L-Valine [extracellular space] → Sodium [cytosol] + L-Tryptophan [extracellular space] + L-Valine [cytosol]
   Genes: Slc7a6 and Slc3a2
   MetaNetX MNXR105774

924. Y+LAT2 Utilized transport
   Sodium [extracellular space] + L-Tryptophan [extracellular space] + L-Tyrosine [cytosol] → Sodium [cytosol] + L-Tryptophan [cytosol] + L-Tyrosine [extracellular space]
   Genes: Slc7a6 and Slc3a2
   MetaNetX MNXR105680

925. L-tyrosine transport
   L-Tyrosine [extracellular space] ⇌ L-Tyrosine [cytosol]
   Genes: Slc16a10
   MetaNetX MNXR105002

926. Amino Acid-Polyamine-Organocation (APC) TCDB:2.A.3.8.1
   L-Tyrosine [extracellular space] + L-Valine [cytosol] ⇌ L-Tyrosine [cytosol] + L-Valine [extracellular space]
   MetaNetX MNXR105577

927. Y+LAT2 Utilized transport
   Sodium [extracellular space] + L-Tyrosine [cytosol] + L-Valine [extracellular space] → Sodium [cytosol] + L-Tyrosine [extracellular space] + L-Valine [cytosol]
   Genes: Slc7a6 and Slc3a2
   MetaNetX MNXR105776

928. L-tyrosine transport in via sodium symport
   Sodium [extracellular space] + L-Tyrosine [extracellular space] → Sodium [cytosol] + L-Tyrosine [cytosol]
   Genes: Slc6a14 or Slc6a15 or Slc6a17 or Slc6a18 or Slc6a19
   MetaNetX MNXR105004

929. Y+LAT2 Utilized transport
   Sodium [extracellular space] + L-Tyrosine [extracellular space] + L-Valine [cytosol] → Sodium [cytosol] + L-Tyrosine [cytosol] + L-Valine [extracellular space]
   Genes: Slc7a6 and Slc3a2
   MetaNetX MNXR105715

930. L-valine transport in via sodium symport
   Sodium [extracellular space] + L-Valine [extracellular space] → Sodium [cytosol] + L-Valine [cytosol]
   Genes: Slc6a14 or Slc6a15 or Slc6a17 or Slc6a18 or Slc6a19
   Rhea 29267, 29270; MetaNetX MNXR105189

931. Y+LAT2 Utilized transport
   Sodium [extracellular space] + L-Serine [extracellular space] + L-Valine [cytosol] → Sodium [cytosol] + L-Serine [cytosol] + L-Valine [extracellular space]
   Genes: Slc7a6 and Slc3a2
   MetaNetX MNXR105656

932. Y+LAT2 Utilized transport
   Sodium [extracellular space] + L-Serine [cytosol] + L-Valine [extracellular space] → Sodium [cytosol] + L-Serine [extracellular space] + L-Valine [cytosol]
   Genes: Slc7a6 and Slc3a2
   MetaNetX MNXR105772

933. L serine reversible transport via proton symport
   H+ [extracellular space] + L-Serine [extracellular space] → H+ [cytosol] + L-Serine [cytosol]
   Rhea 28888, 28887; MetaNetX MNXR104352

934. Major Facilitator(MFS) TCDB:2.A.1.44.1
   L-Serine [extracellular space] ⇌ L-Serine [cytosol]
   Rhea 35033, 35034; MetaNetX MNXR104354

935. Y+LAT2 Utilized transport
   Sodium [extracellular space] + L-Tryptophan [extracellular space] + L-Valine [cytosol] → Sodium [cytosol] + L-Tryptophan [cytosol] + L-Valine [extracellular space]
   Genes: Slc7a6 and Slc3a2
   MetaNetX MNXR105685

936. Y+LAT2 Utilized transport
   L-Alanine [extracellular space] + Sodium [extracellular space] + L-Valine [cytosol] → L-Alanine [cytosol] + Sodium [cytosol] + L-Valine [extracellular space]
   Genes: Slc7a6 and Slc3a2
   MetaNetX MNXR105636

937. Y+LAT2 Utilized transport
   Glycine [extracellular space] + L-Isoleucine [cytosol] + Sodium [extracellular space] → Glycine [cytosol] + L-Isoleucine [extracellular space] + Sodium [cytosol]
   Genes: Slc7a6 and Slc3a2
   MetaNetX MNXR105628

938. Y+LAT2 Utilized transport
   L-Alanine [extracellular space] + L-Isoleucine [cytosol] + Sodium [extracellular space] → L-Alanine [cytosol] + L-Isoleucine [extracellular space] + Sodium [cytosol]
   Genes: Slc7a6 and Slc3a2
   MetaNetX MNXR105638

939. Y+LAT2 Utilized transport
   L-Alanine [extracellular space] + L-Homoserine [cytosol] + Sodium [extracellular space] → L-Alanine [cytosol] + L-Homoserine [extracellular space] + Sodium [cytosol]
   Genes: Slc7a6 and Slc3a2
   MetaNetX MNXR105637

940. Major Facilitator(MFS) TCDB:2.A.1.44.1
   L-Homoserine [extracellular space] ⇌ L-Homoserine [cytosol]
   MetaNetX MNXR100678

941. Major Facilitator(MFS) TCDB:2.A.18.6.3
   L-Aspartate [extracellular space] + Sodium [extracellular space] → L-Aspartate [cytosol] + Sodium [cytosol]
   MetaNetX MNXR96086

942. Serotonin uniport
   Serotonin [extracellular space] ⇌ Serotonin [cytosol]
   Genes: Slc22a2
   MetaNetX MNXR104538

943. Noradrenaline secretion via secretory vesicle (ATP driven)
   2 ATP [cytosol] + 2 H2O [cytosol] + 3 Norepinephrine [cytosol] → 2 ADP [cytosol] + 2 H+ [cytosol] + 3 Norepinephrine [extracellular space] + 2 Phosphate [cytosol]
   Genes: Slc18a1 or Slc18a2
   MetaNetX MNXR102017

944. NRPPHRt4 LPAREN 2 RPAREN r
   2 Sodium [extracellular space] + Norepinephrine [extracellular space] ⇌ 2 Sodium [cytosol] + Norepinephrine [cytosol]
   Genes: Slc6a2
   MetaNetX MNXR102018

945. Norepinephrine uniport
   Norepinephrine [extracellular space] ⇌ Norepinephrine [cytosol]
   Genes: Slc22a3 or Slc22a2
   MetaNetX MNXR102019

946. Histamine secretion via secretory vesicle (ATP driven)
   2 ATP [cytosol] + 2 H2O [cytosol] + 3 Histamine extracellular [cytosol] → 2 ADP [cytosol] + 2 H+ [cytosol] + 3 Histamine extracellular [extracellular space] + 2 Phosphate [cytosol]
   Genes: Slc18a2 or Slc18a1
   MetaNetX MNXR100640

947. Histamine uniport
   Histamine extracellular [extracellular space] ⇌ Histamine extracellular [cytosol]
   Genes: Slc22a3 or Slc22a2
   MetaNetX MNXR100641

948. Organic anion transporter 5 Utilized transport
   Prostaglandin I2 [extracellular space] ⇌ Prostaglandin I2 [cytosol]
   MetaNetX MNXR103207

949. Organic anion transporter 5 Utilized transport
   Prostaglandin H2 [extracellular space] ⇌ Prostaglandin H2 [cytosol]
   MetaNetX MNXR106252

950. Prostaglandin uniport
   Prostaglandin F2alpha [extracellular space] ⇌ Prostaglandin F2alpha [cytosol]
   Genes: Slc22a2 or Slc22a1
   MetaNetX MNXR103204

951. Prostaglandine E1 transport (ATP-dependent)
   ATP [cytosol] + H2O [cytosol] + Prostaglandin E1 [cytosol] → ADP [cytosol] + H+ [cytosol] + Phosphate [cytosol] + Prostaglandin E1 [extracellular space]
   Genes: Abcc4
   MetaNetX MNXR103200

952. Organic anion transporter 5 Utilized transport
   Prostaglandin E1 [extracellular space] ⇌ Prostaglandin E1 [cytosol]
   MetaNetX MNXR106247

953. Organic anion transporter 5 Utilized transport
   Prostaglandin D2 [extracellular space] ⇌ Prostaglandin D2 [cytosol]
   MetaNetX MNXR106245

954. Leukotriene F4 transport
   Leukotriene F4 cytosol [extracellular space] ⇌ Leukotriene F4 cytosol [cytosol]
   MetaNetX MNXR101049

955. T3 transport via facilitated diffusion
   Triiodothyronine [extracellular space] ⇌ Triiodothyronine [cytosol]
   Genes: Slc16a2
   MetaNetX MNXR104939

956. T4 transport via facilitated diffusion
   L-Thyroxine [extracellular space] ⇌ L-Thyroxine [cytosol]
   Genes: Slc16a2
   MetaNetX MNXR104856

957. ABC bile acid transporter
   ATP [cytosol] + H2O [cytosol] + Taurocholic acid [cytosol] → ADP [cytosol] + H+ [cytosol] + Phosphate [cytosol] + Taurocholic acid [extracellular space]
   Genes: Abcb11 or Abcc3
   Rhea 50055, 50053; MetaNetX MNXR104744

958. Taurocholate transport via sodium cotransport
   2 Sodium [extracellular space] + Taurocholic acid [extracellular space] → 2 Sodium [cytosol] + Taurocholic acid [cytosol]
   Genes: Slc10a1 or Slc10a2
   MetaNetX MNXR104743

959. Bile acid intracellular transport
   Taurocholic acid [extracellular space] ⇌ Taurocholic acid [cytosol]
   MetaNetX MNXR104745

960. Prostaglandine E2 transport (ATP-dependent)
   ATP [cytosol] + H2O [cytosol] + Prostaglandin E2 [cytosol] → ADP [cytosol] + H+ [cytosol] + Phosphate [cytosol] + Prostaglandin E2 [extracellular space]
   Genes: Abcc4
   MetaNetX MNXR103203

961. Prostaglandin uniport
   Prostaglandin E2 [extracellular space] ⇌ Prostaglandin E2 [cytosol]
   Genes: Slc22a2 or Slc22a1
   MetaNetX MNXR103202

962. Organic anion transporter 5 Utilized transport
   Leukotriene C4 ER [extracellular space] ⇌ Leukotriene C4 ER [cytosol]
   MetaNetX MNXR106233

963. Sulfate transport via bicarbonate countertransport
   2 Bicarbonate [cytosol] + Sulfate [extracellular space] → 2 Bicarbonate [extracellular space] + Sulfate [cytosol]
   Genes: Slc26a1 or Slc26a3 or Slc26a6 or Slc26a8
   MetaNetX MNXR104463

964. Sulfate transport via sodium symport
   2 Sodium [extracellular space] + Sulfate [extracellular space] ⇌ 2 Sodium [cytosol] + Sulfate [cytosol]
   Genes: Slc13a4
   MetaNetX MNXR104467

965. Sulfate transport via sodium symport
   3 Sodium [extracellular space] + Sulfate [extracellular space] ⇌ 3 Sodium [cytosol] + Sulfate [cytosol]
   Genes: Slc13a1
   MetaNetX MNXR104468

966. Active transport
   ATP [cytosol] + H2O [cytosol] + Sulfate [cytosol] → ADP [cytosol] + H+ [cytosol] + Phosphate [cytosol] + Sulfate [extracellular space]
   Rhea 10193, 10192; MetaNetX MNXR105437

967. Sulfate transport via oxalate countertransport (2:1)
   Oxalate [cytosol] + 2 Sulfate [extracellular space] → Oxalate [extracellular space] + 2 Sulfate [cytosol]
   Genes: Slc26a6 or Slc26a1 or Slc26a2
   MetaNetX MNXR104465

968. Organic anion transporter 5 Utilized transport
   Bilirubin beta-diglucuronide [extracellular space] ⇌ Bilirubin beta-diglucuronide [cytosol]
   MetaNetX MNXR96253

969. Organic anion transporter 5 Utilized transport
   Bilirubin monoglucuronide [extracellular space] ⇌ Bilirubin monoglucuronide [cytosol]
   MetaNetX MNXR96257

970. Na+-Cl- cotransport
   Chloride [extracellular space] + Sodium [extracellular space] → Chloride [cytosol] + Sodium [cytosol]
   Genes: Slc12a3
   MetaNetX MNXR101919

971. Transport of taurine into the intestinal cells by beta transport system
   Chloride [extracellular space] + 2 Sodium [extracellular space] + Taurine [extracellular space] → Chloride [cytosol] + 2 Sodium [cytosol] + Taurine [cytosol]
   Genes: Slc6a6
   MetaNetX MNXR104729

972. Taurine transport
   Taurine [cytosol] → Taurine [extracellular space]
   MetaNetX MNXR104733

973. TAURt4 LPAREN 2 RPAREN r
   2 Sodium [extracellular space] + Taurine [extracellular space] ⇌ 2 Sodium [cytosol] + Taurine [cytosol]
   Genes: Slc6a6
   MetaNetX MNXR104734

974. Major Facilitator(MFS) TCDB:2.A.1.13.1
   Acetoacetate [cytosol] + Formate [extracellular space] ⇌ Acetoacetate [extracellular space] + Formate [cytosol]
   MetaNetX MNXR105983

975. Acetoacetate transport via proton symport
   Acetoacetate [extracellular space] + H+ [extracellular space] ⇌ Acetoacetate [cytosol] + H+ [cytosol]
   Genes: Slc16a1 or Slc16a7 or Slc16a8 or Slc16a3
   MetaNetX MNXR95207

976. Major Facilitator(MFS) TCDB:2.A.1.13.1
   Acetoacetate [cytosol] + Pyruvate [extracellular space] ⇌ Acetoacetate [extracellular space] + Pyruvate [cytosol]
   MetaNetX MNXR105475

977. Major Facilitator(MFS) TCDB:2.A.1.13.1
   Acetate [extracellular space] + Acetoacetate [cytosol] ⇌ Acetate [cytosol] + Acetoacetate [extracellular space]
   MetaNetX MNXR105982

978. Acetate reversible transport via proton symport
   Acetate [extracellular space] + H+ [extracellular space] ⇌ Acetate [cytosol] + H+ [cytosol]
   Genes: Slc16a1 or Slc16a7 or Slc16a8 or Slc16a3
   MetaNetX MNXR95429

979. Major Facilitator(MFS) TCDB:2.A.1.13.1
   2 Hydroxybutyrate [cytosol] + Acetate [extracellular space] ⇌ 2 Hydroxybutyrate [extracellular space] + Acetate [cytosol]
   MetaNetX MNXR143448

980. 2 hydroxybutyrate cotransport with proton
   2 Hydroxybutyrate [extracellular space] + H+ [extracellular space] ⇌ 2 Hydroxybutyrate [cytosol] + H+ [cytosol]
   Genes: Slc16a7 or Slc16a1 or Slc16a3 or Slc16a8
   MetaNetX MNXR141019

981. Major Facilitator(MFS) TCDB:2.A.1.13.1
   2 Hydroxybutyrate [extracellular space] + Acetoacetate [cytosol] ⇌ 2 Hydroxybutyrate [cytosol] + Acetoacetate [extracellular space]
   MetaNetX MNXR143446

982. Major Facilitator(MFS) TCDB:2.A.1.13.1
   2 Hydroxybutyrate [cytosol] + Pyruvate [extracellular space] ⇌ 2 Hydroxybutyrate [extracellular space] + Pyruvate [cytosol]
   MetaNetX MNXR143447

983. Major Facilitator(MFS) TCDB:2.A.1.13.1
   2 Hydroxybutyrate [cytosol] + Formate [extracellular space] ⇌ 2 Hydroxybutyrate [extracellular space] + Formate [cytosol]
   MetaNetX MNXR143449

984. Major Facilitator(MFS) TCDB:2.A.1.13.1
   2 Hydroxybutyrate [cytosol] + Propionate (n-C3:0) [extracellular space] ⇌ 2 Hydroxybutyrate [extracellular space] + Propionate (n-C3:0) [cytosol]
   MetaNetX MNXR143450

985. Major Facilitator(MFS) TCDB:2.A.1.13.1
   2 Hydroxybutyrate [cytosol] + L-Lactate [extracellular space] ⇌ 2 Hydroxybutyrate [extracellular space] + L-Lactate [cytosol]
   MetaNetX MNXR143451

986. Major Facilitator(MFS) TCDB:2.A.1.13.1
   2 Hydroxybutyrate [cytosol] + Butyrate (n-C4:0) [extracellular space] ⇌ 2 Hydroxybutyrate [extracellular space] + Butyrate (n-C4:0) [cytosol]
   MetaNetX MNXR143452

987. Major Facilitator(MFS) TCDB:2.A.1.13.1
   2 Hydroxybutyrate [cytosol] + Retinoate [extracellular space] ⇌ 2 Hydroxybutyrate [extracellular space] + Retinoate [cytosol]
   MetaNetX MNXR143453

988. Major Facilitator(MFS) TCDB:2.A.1.13.1
   2 Hydroxybutyrate [cytosol] + 2-Oxoglutarate [extracellular space] ⇌ 2 Hydroxybutyrate [extracellular space] + 2-Oxoglutarate [cytosol]
   MetaNetX MNXR143454

989. Major Facilitator(MFS) TCDB:2.A.1.13.1
   2 Hydroxybutyrate [cytosol] + (R)-3-Hydroxybutanoate [extracellular space] ⇌ 2 Hydroxybutyrate [extracellular space] + (R)-3-Hydroxybutanoate [cytosol]
   MetaNetX MNXR143455

990. (R)-3-Hydroxybutanoate transport via H+ symport
   (R)-3-Hydroxybutanoate [extracellular space] + H+ [extracellular space] ⇌ (R)-3-Hydroxybutanoate [cytosol] + H+ [cytosol]
   MetaNetX MNXR96249

991. Major Facilitator(MFS) TCDB:2.A.1.13.1
   (R)-3-Hydroxybutanoate [cytosol] + Pyruvate [extracellular space] ⇌ (R)-3-Hydroxybutanoate [extracellular space] + Pyruvate [cytosol]
   MetaNetX MNXR106002

992. Major Facilitator(MFS) TCDB:2.A.1.13.1
   2-Oxoglutarate [extracellular space] + (R)-3-Hydroxybutanoate [cytosol] ⇌ 2-Oxoglutarate [cytosol] + (R)-3-Hydroxybutanoate [extracellular space]
   MetaNetX MNXR106010

993. AKG transport via sodium symport
   2-Oxoglutarate [extracellular space] + 3 Sodium [extracellular space] ⇌ 2-Oxoglutarate [cytosol] + 3 Sodium [cytosol]
   Genes: Slc13a3
   MetaNetX MNXR95662

994. Major Facilitator(MFS) TCDB:2.A.1.13.1
   2-Oxoglutarate [cytosol] + Pyruvate [extracellular space] ⇌ 2-Oxoglutarate [extracellular space] + Pyruvate [cytosol]
   MetaNetX MNXR105995

995. TCDB:2.A.29.2.4 TCDB:2.A.29.16.1
   2-Oxoglutarate [extracellular space] + Sodium [extracellular space] → 2-Oxoglutarate [cytosol] + Sodium [cytosol]
   MetaNetX MNXR95660

996. Major Facilitator(MFS) TCDB:2.A.1.13.1
   Acetate [cytosol] + 2-Oxoglutarate [extracellular space] ⇌ Acetate [extracellular space] + 2-Oxoglutarate [cytosol]
   MetaNetX MNXR106003

997. Active transport
   Acetate [extracellular space] + Sodium [extracellular space] → Acetate [cytosol] + Sodium [cytosol]
   MetaNetX MNXR95430

998. Major Facilitator(MFS) TCDB:2.A.1.13.1
   Acetate [cytosol] + Pyruvate [extracellular space] ⇌ Acetate [extracellular space] + Pyruvate [cytosol]
   MetaNetX MNXR105996

999. Major Facilitator(MFS) TCDB:2.A.1.13.1
   Acetate [extracellular space] + Formate [cytosol] ⇌ Acetate [cytosol] + Formate [extracellular space]
   MetaNetX MNXR106012

1000. Major Facilitator(MFS) TCDB:2.A.1.13.1
   Acetate [extracellular space] + Propionate (n-C3:0) [cytosol] ⇌ Acetate [cytosol] + Propionate (n-C3:0) [extracellular space]
   MetaNetX MNXR106013

1001. Major Facilitator(MFS) TCDB:2.A.1.13.1
   Acetate [extracellular space] + L-Lactate [cytosol] ⇌ Acetate [cytosol] + L-Lactate [extracellular space]
   MetaNetX MNXR106014

1002. Major Facilitator(MFS) TCDB:2.A.1.13.1
   Acetate [extracellular space] + Butyrate (n-C4:0) [cytosol] ⇌ Acetate [cytosol] + Butyrate (n-C4:0) [extracellular space]
   MetaNetX MNXR106015

1003. Major Facilitator(MFS) TCDB:2.A.1.13.1
   Acetate [extracellular space] + Retinoate [cytosol] ⇌ Acetate [cytosol] + Retinoate [extracellular space]
   MetaNetX MNXR106016

1004. Major Facilitator(MFS) TCDB:2.A.1.13.1
   Acetate [extracellular space] + (R)-3-Hydroxybutanoate [cytosol] ⇌ Acetate [cytosol] + (R)-3-Hydroxybutanoate [extracellular space]
   MetaNetX MNXR106017

1005. Major Facilitator(MFS) TCDB:2.A.1.13.1
   (R)-3-Hydroxybutanoate [cytosol] + Formate [extracellular space] ⇌ (R)-3-Hydroxybutanoate [extracellular space] + Formate [cytosol]
   MetaNetX MNXR106022

1006. Major Facilitator(MFS) TCDB:2.A.1.13.1
   (R)-3-Hydroxybutanoate [cytosol] + Propionate (n-C3:0) [extracellular space] ⇌ (R)-3-Hydroxybutanoate [extracellular space] + Propionate (n-C3:0) [cytosol]
   MetaNetX MNXR106026

1007. Major Facilitator(MFS) TCDB:2.A.1.13.1
   Acetoacetate [extracellular space] + (R)-3-Hydroxybutanoate [cytosol] ⇌ Acetoacetate [cytosol] + (R)-3-Hydroxybutanoate [extracellular space]
   MetaNetX MNXR106028

1008. Major Facilitator(MFS) TCDB:2.A.1.13.1
   Acetoacetate [cytosol] + Propionate (n-C3:0) [extracellular space] ⇌ Acetoacetate [extracellular space] + Propionate (n-C3:0) [cytosol]
   MetaNetX MNXR105984

1009. Major Facilitator(MFS) TCDB:2.A.1.13.1
   Acetoacetate [cytosol] + L-Lactate [extracellular space] ⇌ Acetoacetate [extracellular space] + L-Lactate [cytosol]
   MetaNetX MNXR105985

1010. Major Facilitator(MFS) TCDB:2.A.1.13.1
   Acetoacetate [cytosol] + Retinoate [extracellular space] ⇌ Acetoacetate [extracellular space] + Retinoate [cytosol]
   MetaNetX MNXR105986

1011. Major Facilitator(MFS) TCDB:2.A.1.13.1
   Acetoacetate [cytosol] + 2-Oxoglutarate [extracellular space] ⇌ Acetoacetate [extracellular space] + 2-Oxoglutarate [cytosol]
   MetaNetX MNXR106006

1012. Major Facilitator(MFS) TCDB:2.A.1.13.1
   Acetoacetate [extracellular space] + Butyrate (n-C4:0) [cytosol] ⇌ Acetoacetate [cytosol] + Butyrate (n-C4:0) [extracellular space]
   MetaNetX MNXR106027

1013. Butyrate transport via proton symport, reversible
   Butyrate (n-C4:0) [extracellular space] + H+ [extracellular space] ⇌ Butyrate (n-C4:0) [cytosol] + H+ [cytosol]
   Genes: Slc16a1
   MetaNetX MNXR96353

1014. Major Facilitator(MFS) TCDB:2.A.1.13.1
   Butyrate (n-C4:0) [cytosol] + Pyruvate [extracellular space] ⇌ Butyrate (n-C4:0) [extracellular space] + Pyruvate [cytosol]
   MetaNetX MNXR106000

1015. Major Facilitator(MFS) TCDB:2.A.1.13.1
   2-Oxoglutarate [extracellular space] + Butyrate (n-C4:0) [cytosol] ⇌ 2-Oxoglutarate [cytosol] + Butyrate (n-C4:0) [extracellular space]
   MetaNetX MNXR106008

1016. Major Facilitator(MFS) TCDB:2.A.1.13.1
   2-Oxoglutarate [extracellular space] + Formate [cytosol] ⇌ 2-Oxoglutarate [cytosol] + Formate [extracellular space]
   MetaNetX MNXR106004

1017. Major Facilitator(MFS) TCDB:2.A.1.13.1
   2-Oxoglutarate [extracellular space] + Propionate (n-C3:0) [cytosol] ⇌ 2-Oxoglutarate [cytosol] + Propionate (n-C3:0) [extracellular space]
   MetaNetX MNXR106005

1018. Major Facilitator(MFS) TCDB:2.A.1.13.1
   2-Oxoglutarate [extracellular space] + L-Lactate [cytosol] ⇌ 2-Oxoglutarate [cytosol] + L-Lactate [extracellular space]
   MetaNetX MNXR106007

1019. Major Facilitator(MFS) TCDB:2.A.1.13.1
   2-Oxoglutarate [extracellular space] + Retinoate [cytosol] ⇌ 2-Oxoglutarate [cytosol] + Retinoate [extracellular space]
   MetaNetX MNXR106009

1020. Retinoic acid transport
   Retinoate [cytosol] ⇌ Retinoate [extracellular space]
   MetaNetX MNXR103426

1021. Major Facilitator(MFS) TCDB:2.A.1.13.1
   Pyruvate [extracellular space] + Retinoate [cytosol] ⇌ Pyruvate [cytosol] + Retinoate [extracellular space]
   MetaNetX MNXR106001

1022. Pyruvate transport in via proton symport
   H+ [extracellular space] + Pyruvate [extracellular space] ⇌ H+ [cytosol] + Pyruvate [cytosol]
   Genes: Slc16a7 or Slc16a1
   MetaNetX MNXR103385

1023. Pyruvate transport via sodium symport
   2 Sodium [extracellular space] + Pyruvate [extracellular space] ⇌ 2 Sodium [cytosol] + Pyruvate [cytosol]
   Genes: Slc5a8 or Slc5a12
   MetaNetX MNXR103386

1024. Major Facilitator (Mfs) Tcdb:2.A.1.13.1
   Formate [cytosol] + Pyruvate [extracellular space] ⇌ Formate [extracellular space] + Pyruvate [cytosol]
   MetaNetX MNXR105997

1025. Major Facilitator(MFS) TCDB:2.A.1.13.1
   Formate [extracellular space] + Propionate (n-C3:0) [cytosol] ⇌ Formate [cytosol] + Propionate (n-C3:0) [extracellular space]
   MetaNetX MNXR106018

Subsystem: TRANSPORT, EXTRACELLULAR